One subsystem of iCHOv1_DG44, a genome-scale metabolic model of Cricetulus griseus: 4 reactions and 4 genes.
The model file names no subsystems; reactions are grouped by the subsystem or pathway that their identifiers have in BiGG, VMH, KEGG or MetaCyc, so a group may be only a fragment of its pathway.

1. Hydroxymethylglutaryl CoA reductase, EC 1.1.1.34
   CoA + R Mevalonate + 2 NADP+ <-> 2 H+ + Hydroxymethylglutaryl CoA + 2 NADPH  (cytosol)
   Genes: Hmgcr

2. Mevalonate kinase  atp, EC 2.7.1.36
   ATP + R Mevalonate -> R 5 Phosphomevalonate + ADP + H+  (cytosol)
   Genes: Mvk

3. Phosphomevalonate kinase, EC 2.7.4.2
   R 5 Phosphomevalonate + ATP -> R 5 Diphosphomevalonate + ADP  (cytosol)
   Genes: Pmvk

4. Diphosphomevalonate decarboxylase, EC 4.1.1.33
   R 5 Diphosphomevalonate + ATP -> ADP + CO2 + Isopentenyl diphosphate + Phosphate  (cytosol)
   Genes: Mvd

Subsystem: Sterol Biosynthesis